Reaction: octadecanoyl-CoA (MNXM1104352) + 1-Palmitoylglycerophosphocholine (MNXM1107743) = H(+) (MNXM1) + 1-hexadecanoyl-2-octadecanoyl-sn-glycero-3-phosphocholine (MNXM69304) + CoA (MNXM727276)
Mass and charge balanced.
Compounds:
- octadecanoyl-CoA (MNXM1104352; chebi:57394), C39H66N7O17P3S, charge -4, SMILES CCCCCCCCCCCCCCCCCC(=O)SCCNC(=O)CCNC(=O)[C@H](O)C(C)(C)COP(=O)([O-])OP(=O)([O-])OC[C@H]1O[C@@H](N2C=NC3=C2N=CN=C3N)[C@H](O)[C@@H]1OP(=O)([O-])[O-]
- 1-Palmitoylglycerophosphocholine (MNXM1107743; keggC:C04102), C24H51NO7P, charge 1, SMILES CCCCCCCCCCCCCCCC(=O)OCC(O)COP(=O)(O)OCC[N+](C)(C)C
- H(+) (MNXM1; mnx:PROTON), H, charge 1, SMILES [H+]
- 1-hexadecanoyl-2-octadecanoyl-sn-glycero-3-phosphocholine (MNXM69304; chebi:73000), C42H84NO8P, charge 0, SMILES CCCCCCCCCCCCCCCCCC(=O)O[C@H](COC(=O)CCCCCCCCCCCCCCC)COP(=O)([O-])OCC[N+](C)(C)C
- CoA (MNXM727276; chebi:57287), C21H32N7O16P3S, charge -4, SMILES CC(C)(COP(=O)([O-])OP(=O)([O-])OC[C@H]1O[C@@H](N2C=NC3=C2N=CN=C3N)[C@H](O)[C@@H]1OP(=O)([O-])[O-])[C@@H](O)C(=O)NCCC(=O)NCCS

The same reaction in each source database:
- SABIO-RK: Stearoyl-CoA + Palmitoyllysophosphatidylcholine = Coenzyme A + 1-Palmitoyl-2-stearoyl-sn-glycero-3-phosphocholine

Names: 1-acylglycerophosphocholine O-acyltransferase
EC numbers: 2.3.1.23 (1-acylglycerophosphocholine O-acyltransferase)
Source identifiers: SABIO-RK 12158
MetaNetX MNXR191823
